MNXR146593: L-tryptophan:oxygen 2,3-oxidoreductase (decyclizing)

Reaction: N-formyl-L-kynurenine (MNXM727853) = O2 (MNXM735438) + L-tryptophan (MNXM741553)
Mass and charge balanced.
Compounds:
- N-formyl-L-kynurenine (MNXM727853; chebi:58629), C11H12N2O4, charge 0, SMILES [NH3+][C@@H](CC(=O)C1=CC=CC=C1NC=O)C(=O)[O-]
- O2 (MNXM735438; chebi:15379), O2, charge 0, SMILES O=O
- L-tryptophan (MNXM741553; chebi:57912), C11H12N2O2, charge 0, SMILES [NH3+][C@@H](CC1=CNC2=C1C=CC=C2)C(=O)[O-]
EC numbers: 1.13.11.11 (tryptophan 2,3-dioxygenase); 1.13.11.52 (indoleamine 2,3-dioxygenase)

The same reaction in each source database:
- KEGG R00678 (L-tryptophan:oxygen 2,3-oxidoreductase (decyclizing)): L-Tryptophan + Oxygen <=> L-Formylkynurenine
- MetaCyc RXN-8665: L-tryptophan + dioxygen => N-formyl-L-kynurenine
- Rhea 24536: L-tryptophan + O2 = N-formyl-L-kynurenine
- SABIO-RK 1058: L-Tryptophan + O2 = Formylkynurenine
- SABIO-RK 1060: L-Tryptophan + O2 = L-Formylkynurenine
- ModelSEED rxn00478 (L-tryptophan:oxygen 2,3-oxidoreductase (decyclizing); Indoleamine 2,3-dioxygenase family protein; R00678): O2 + L-Tryptophan = N-Formylkynurenine
- ModelSEED rxn25059 (indoleamine 2,3-dioxygenase; D-tryptophan:oxygen 2,3-oxidoreductase (decyclizing); IDO (ambiguous); RXN-8665.c; tryptophan pyrrolase (ambiguous)): O2 + L-Tryptophan = N-Formyl-L-kynurenine
- VMH TRPO2: O2 + L-tryptophan => N-formyl-L-kynurenine
